Regulon: FMN regulon
Species: Gluconobacter oxydans 621H
Database: RegPrecise 3
Biological process: Riboflavin biosynthesis
Effector: Flavin mononucleotide
Regulator family: RF00050
Regulog: FMN - Rhodospirillales
Regulator type: RNA regulatory element
Size: 4 genes in 1 operons
Method: comparative genomics reconstruction; positions are relative to the first gene's start codon

Regulated operons:
Operon ribD-ribE-ribBA-ribH
  Element: GACGTTCTCAGGGCG... at -274 (score 113.1)
  ribD (GOX0978): Diaminohydroxyphosphoribosylaminopyrimidine deaminase (EC 3.5.4.26) / 5-amino-6-(5-phosphoribosylamino)uracil reductase (EC 1.1.1.193)
  ribE (GOX0979): Riboflavin synthase alpha chain (EC 2.5.1.9)
  ribBA (GOX0980): 3,4-dihydroxy-2-butanone 4-phosphate synthase / GTP cyclohydrolase II
  ribH (GOX0981): 6,7-dimethyl-8-ribityllumazine synthase (EC 2.5.1.9)
